Organism: Homo sapiens
Source: DisGeNet, disease

Members (8):
1. EWSR1, HES1, HEY1, NOTCH2, PMS2, PON1, PTCH1, SMO

Category: Medulloepithelioma